MNXR165290: reaction in the MetaNetX namespace

Reaction: NADH + H(+) + solanid-3-one = demissidine + NAD(+)
Mass and charge balanced.
Compounds:
- NADH (MNXM10; chebi:57945), C21H27N7O14P2, charge -2, SMILES NC(=O)C1=CN([C@@H]2O[C@H](COP(=O)([O-])OP(=O)([O-])OC[C@H]3O[C@@H](N4C=NC5=C4N=CN=C5N)[C@H](O)[C@@H]3O)[C@@H](O)[C@H]2O)C=CC1
- H(+) (MNXM1; mnx:PROTON), H, charge 1, SMILES [H+]
- solanid-3-one (MNXM819459; metacycM:CPD-22279), C27H44NO, charge 1, SMILES C[C@H]1CC[C@@H]2[C@@H](C)[C@H]3[C@H](C[C@H]4[C@@H]5CCC6CC(=O)CC[C@]6(C)[C@H]5CC[C@]34C)[NH+]2C1
- demissidine (MNXM819460; metacycM:CPD-22280), C27H46NO, charge 1, SMILES C[C@H]1CC[C@@H]2[C@@H](C)[C@H]3[C@H](C[C@H]4[C@@H]5CCC6C[C@@H](O)CC[C@]6(C)[C@H]5CC[C@]34C)[NH+]2C1
- NAD(+) (MNXM8; chebi:57540), C21H26N7O14P2, charge -1, SMILES NC(=O)C1=CC=C[N+]([C@@H]2O[C@H](COP(=O)([O-])OP(=O)([O-])OC[C@H]3O[C@@H](N4C=NC5=C4N=CN=C5N)[C@H](O)[C@@H]3O)[C@@H](O)[C@H]2O)=C1
EC numbers: 1.1.1

The same reaction in each source database:
- MetaCyc RXN18C3-241: demissidine + NAD+ <= solanid-3-one + NADH + H+
